L-valine biosynthesis in Xylella fastidiosa (strain Temecula1 / ATCC 700964)

Class: Amino-acid biosynthesis

Sub-pathway: L-valine from pyruvate
Step 2 of 4: Ketol-acid reductoisomerase (NADP(+)), gene ilvC (PD_1043), UniProt Q87CM2, EC 1.1.1.86
  (2R)-2,3-dihydroxy-3-methylbutanoate + NADP(+) = (2S)-2-acetolactate + NADPH + H(+) [RHEA:22068]
  (2R,3R)-2,3-dihydroxy-3-methylpentanoate + NADP(+) = (S)-2-ethyl-2-hydroxy-3-oxobutanoate + NADPH + H(+) [RHEA:13493]
  Cofactors: Mg(2+)
  Evidence for the pathway: by sequence model
Step 3 of 4: Dihydroxy-acid dehydratase, gene ilvD (PD_0074), UniProt Q87F63, EC 4.2.1.9
  (2R)-2,3-dihydroxy-3-methylbutanoate => 3-methyl-2-oxobutanoate + H2O [RHEA:24809]
  (2R,3R)-2,3-dihydroxy-3-methylpentanoate => (S)-3-methyl-2-oxopentanoate + H2O [RHEA:27694]
  Cofactors: [2Fe-2S] cluster, Mg(2+)
  Evidence for the pathway: by sequence model
